Pathway: dimethylallyl diphosphate biosynthesis
Organism: Bordetella parapertussis (strain 12822 / ATCC BAA-587 / NCTC 13253)

Class: Isoprenoid biosynthesis

Sub-pathway: dimethylallyl diphosphate from (2E)-4-hydroxy-3-methylbutenyl diphosphate
Step 1 of 1: 4-hydroxy-3-methylbut-2-enyl diphosphate reductase, gene ispH (BPP1852), UniProt Q7W9B4, EC 1.17.7.4
  isopentenyl diphosphate + 2 oxidized [2Fe-2S]-[ferredoxin] + H2O = (2E)-4-hydroxy-3-methylbut-2-enyl diphosphate + 2 reduced [2Fe-2S]-[ferredoxin] + 2 H(+) [RHEA:24488]
  dimethylallyl diphosphate + 2 oxidized [2Fe-2S]-[ferredoxin] + H2O = (2E)-4-hydroxy-3-methylbut-2-enyl diphosphate + 2 reduced [2Fe-2S]-[ferredoxin] + 2 H(+) [RHEA:24825]
  Cofactors: [4Fe-4S] cluster
  Function: Catalyzes the conversion of 1-hydroxy-2-methyl-2-(E)-butenyl 4-diphosphate (HMBPP) into a mixture of isopentenyl diphosphate (IPP) and dimethylallyl diphosphate (DMAPP). Acts in the terminal step of the DOXP/MEP pathway for isoprenoid precursor biosynthesis.
  Evidence for the pathway: by sequence model
